TGFB/Smad Signaling Pathway in Tubulointerstitial Fibrosis
TGF-β/Smad Signaling Pathway in Tubulointerstitial Fibrosis. Xiao-Yong Yu, et al. Front Pharmacol. 2022;13:860588. PMC8987592, F1

Canonical TGF-β/Smad pathway. TGF-β synthesized in precursor form combines with latency-associated peptide (LAP) that promotes attachment with LTBP through the formation of disulfide bonds, which is released from the LAP and LTBP and becomes active when exposed to various stimuli. The active TGF-β binds to TGFβRII, which recruits and activates TGFβRI through phosphorylated the GS domain in TGFβRI. TGFβRI phosphorylates and activates Smad2 and Smad3 (R-Smads). Smad4 combined with phosphorylated R-Smads to form a trimer complex for transcriptional regulation. Smad7 is involved and acts as a negative feedback regulation loop to regulate the target genes that regulate cell homeostasis.

Candidate Homo sapiens genes, from OCR of the figure and alias matching: LAP, SMAD2, SMAD3, SMAD7, SMAD4
Candidate Mus musculus genes, from OCR of the figure and alias matching: oh, Smad2, Smad3, Smad7, Smad4, Tgfbr1, Hc
